FruR - Corynebacteriaceae
Corynebacteriaceae, RegPrecise 3

Biological process: Fructose utilization
Effector: Fructose-6-phosphate
Regulator family: DeoR
Regulator type: Transcription factor
Regulation mode: repressor
Genomes: Corynebacterium efficiens YS-314 (5 genes); Corynebacterium glutamicum ATCC 13032 (5 genes)
Most common sites: GTCCCCAACGGGAA, TTCCCGTTGGGGAC, TTCCACAATCGGAA, TTCCGATTGTGGAA

Regulated gene orthologs, most conserved first:
- fruR (Fructose utilization transcriptional regulator FruR, DeoR family): 2 of 2 genomes (CE1827, cg2118)
- pfkB (1-phosphofructokinase): 2 of 2 genomes (CE1828, cg2119)
- ptsF (Fructose-specific PTS, IIABC component): 2 of 2 genomes (CE1829, cg2120)
- ptsH (Phosphocarrier protein of PTS system): 2 of 2 genomes (CE1830, cg2121)
- ptsI (Phosphoenolpyruvate-protein phosphotransferase of PTS system (EC 2.7.3.9)): 2 of 2 genomes (CE1826, cg2117)
